Transcription factor: ETV7 (ETS variant transcription factor 7)
Species: Homo sapiens
Database: TRRUST v2
Content: regulatory links found by sentence-based text mining and checked by hand

Targets, direction not stated (3):
- ETS1 (ETS proto-oncogene 1, transcription factor): PMID 22615925
- ETS2 (ETS proto-oncogene 2, transcription factor): PMID 22615925
- ETV6 (ETS variant transcription factor 6): PMID 22615925
